MNXR161999: Phospholipid: diacylglycerol acyltransferase (16:0/16:1(9Z)/16:1(9Z))

Reaction: 1,2-Diacyl-sn-glycerol(16:0/16:1(9Z)) + Phosphatidylcholine(18:0/16:1(9Z)) = 1-18:0-2-lysophosphatidylcholine + Triacylglycerol (16:0/16:1(9Z)/16:1(9Z))
Not balanced or not checked.
Compounds:
- 1,2-Diacyl-sn-glycerol(16:0/16:1(9Z)) (MNXM1091511; biggM:12dgr1601619Z)
- Phosphatidylcholine(18:0/16:1(9Z)) (MNXM1093750; biggM:pc1801619Z)
- 1-18:0-2-lysophosphatidylcholine (MNXM1091651; biggM:1agpc180)
- Triacylglycerol (16:0/16:1(9Z)/16:1(9Z)) (MNXM1094177; biggM:tag1601619Z1619Z)

The same reaction in each source database:
- BiGG PLDAGAT_PALM_HDE_HDE_PC_4_c (Phospholipid: diacylglycerol acyltransferase (16:0/16:1(9Z)/16:1(9Z))): 1-18:0-2-lysophosphatidylcholine + Triacylglycerol (16:0/16:1(9Z)/16:1(9Z)) = 1,2-Diacyl-sn-glycerol(16:0/16:1(9Z)) + Phosphatidylcholine(18:0/16:1(9Z))
